Curated chemical-gene interactions, Comparative Toxicogenomics Database
Organism: Rattus norvegicus

Interactions in context:
- the compound inhibits the reaction [Thapsigargin affects the splicing of BCL2L1 mRNA] (PMID 25762722)

Effects on cell and tissue processes:
- the compound inhibits the reaction [Gentamicins results in increased cell death], in Cochlea, Hair Cells, Auditory (PMID 24798086)

Compound: GW 4869 (MeSH C468773)
